A biochemical reaction

Equation:
beta-Alanyl-CoA <=> Propenoyl-CoA + Ammonia

Compounds:
* Ammonia (C00014, NH3)
* Propenoyl-CoA (C00894, C24H38N7O17P3S)
* beta-Alanyl-CoA (C02335, C24H41N8O17P3S)

Substrate-product pairs:
* Propenoyl-CoA / beta-Alanyl-CoA (RC00835)

Pathways:
* beta-Alanine metabolism (map00410)
* Propanoate metabolism (map00640)

Name of this reaction: beta-alanyl-CoA ammonia-lyase (acryloyl-CoA-forming)
KEGG reaction R03046

Enzymes:
* beta-alanyl-CoA ammonia-lyase (EC 4.3.1.6)

Cross-references:
* RHEA: 12419
